# ypqP

Organism: Bacillus subtilis 168
Source: DBTBS 4.1

Genes
Genes Synonyms Direction Genome position Function COG ID
ypqP
+ 2285626..2286249

 

Operon evidence: Genome analysis; downstream genes are on the opposite strand
Reference: Genbank L77246

Promoters

No Data

Terminator

Terminator sequence Absolute position Position from stop codon Free energy [kcal/mol] Downstream of
AAAAACAAGCCTGTCTATCCATTAGGCAGGCCTGTTTTTAACAGTTTAT
     >>>>>>>>>>>>     <<<<<<<<<<<<
2287057..2287085
808..836
-17.0
ypqP
